ADP-L-glycero-beta-D-manno-heptose biosynthesis in Geobacter sulfurreducens (strain ATCC 51573 / DSM 12127 / PCA)

Class: Nucleotide-sugar biosynthesis

Sub-pathway: ADP-L-glycero-beta-D-manno-heptose from D-glycero-beta-D-manno-heptose 7-phosphate
Step 1 of 4: Bifunctional protein HldE, gene hldE (GSU2085), UniProt Q74BF6, EC 2.7.1.167, 2.7.7.70
  D-glycero-beta-D-manno-heptose 7-phosphate + ATP = D-glycero-beta-D-manno-heptose 1,7-bisphosphate + ADP + H(+) [RHEA:27473]
  D-glycero-beta-D-manno-heptose 1-phosphate + ATP + H(+) = ADP-D-glycero-beta-D-manno-heptose + diphosphate [RHEA:27465]
  Function: Catalyzes the phosphorylation of D-glycero-D-manno-heptose 7-phosphate at the C-1 position to selectively form D-glycero-beta-D-manno-heptose-1,7-bisphosphate.
  Function: Catalyzes the ADP transfer from ATP to D-glycero-beta-D-manno-heptose 1-phosphate, yielding ADP-D-glycero-beta-D-manno-heptose.
  Evidence for the pathway: by sequence model
Step 3 of 4: Bifunctional protein HldE, gene hldE (GSU2085), UniProt Q74BF6, EC 2.7.1.167, 2.7.7.70
  D-glycero-beta-D-manno-heptose 7-phosphate + ATP = D-glycero-beta-D-manno-heptose 1,7-bisphosphate + ADP + H(+) [RHEA:27473]
  D-glycero-beta-D-manno-heptose 1-phosphate + ATP + H(+) = ADP-D-glycero-beta-D-manno-heptose + diphosphate [RHEA:27465]
  Function: Catalyzes the phosphorylation of D-glycero-D-manno-heptose 7-phosphate at the C-1 position to selectively form D-glycero-beta-D-manno-heptose-1,7-bisphosphate.
  Function: Catalyzes the ADP transfer from ATP to D-glycero-beta-D-manno-heptose 1-phosphate, yielding ADP-D-glycero-beta-D-manno-heptose.
  Evidence for the pathway: by sequence model
